cg1704 regulon
Corynebacterium glutamicum ATCC 13032, CoryneRegNet 7

Repressed targets (5):
Operon starting at cg1705
  - cg1707: experimental, PMID 16204540, 17061211, 18591244
  - arsC2 (cg1705): site tgtcgatattgaaagtattttgaatatcgaca, experimental, PMID 16204540, 17061211, 18591244
  - cg1706: experimental, PMID 16204540, 17061211, 18591244
Operon starting at cg0318
  - arsC1 (cg0318): site atgtccgtcattatatatagacgcacat, experimental
  - arsX (cg0319): experimental
